Organism: Sodalis glossinidius (strain morsitans)

Member: Bifunctional protein GlmU, gene glmU (SG2416), UniProt Q2NQ84, EC 2.7.7.23, 2.3.1.157
  alpha-D-glucosamine 1-phosphate + acetyl-CoA = N-acetyl-alpha-D-glucosamine 1-phosphate + CoA + H(+) [RHEA:13725]
  N-acetyl-alpha-D-glucosamine 1-phosphate + UTP + H(+) = UDP-N-acetyl-alpha-D-glucosamine + diphosphate [RHEA:13509]
  Cofactors: Mg(2+)
  Location: Cytoplasm
  Evidence for the pathway: by sequence model

Pathway: LPS lipid A biosynthesis (bacterial outer membrane biogenesis) in Sodalis glossinidius (strain morsitans).
